An enzyme

## Reaction
* dimethyl sulfide + O2 + NADH + H+ = methanethiol + formaldehyde + NAD+ + H2O

## Reactions in KEGG
* Dimethyl sulfide + Oxygen + NADH + H+ <=> Methanethiol + Formaldehyde + NAD+ + H2O (R09786)

## Substrates
* dimethyl sulfide; O2; NADH; H+

## Products
* methanethiol; formaldehyde; NAD+; H2O

## Pathways
* Sulfur metabolism (map00920)
* Metabolic pathways (map01100)
* Microbial metabolism in diverse environments (map01120)

Name of this enzyme: dissimilatory dimethyl sulfide monooxygenase
EC 1.14.13.131
Class: Oxidoreductases > Acting on paired donors, with incorporation or reduction of molecular oxygen > With NADH or NADPH as one donor, and incorporation of one atom of oxygen into the other donor
Systematic name: dimethyl sulfide,NADH:oxygen oxidoreductase
Also called: dmoAB (gene names); dimethyl sulfide C-monooxygenase; dimethylsulfide monooxygenase (ambiguous); dimethyl sulfide monooxygenase (ambiguous)

## Comment
* The enzyme participates exclusively in sulfur dissimilation. It has lower activity with diethyl sulfide and other short-chain alkyl methyl sulfides. Its activity is stimulated by combined addition of FMN, and, after depletion of cations, of Mg2+ and Fe2+. The enzymes from bacteria of the Hyphomicrobium genus are a two component system that includes an FMN-dependent reductase subunit and a monooxygenase subunit.

## Orthologs
* dimethyl-sulfide monooxygenase (dmoA, K16967)

## History
* EC 1.14.13.131 created 2011

## References
* De Bont et al. Dimethyl sulphoxide and dimethyl sulphide as a carbon, sulphur and energy source for growth of Hyphomicrobium S. J Gen Microbiol 127:315-323 (1981)
* Boden R et al. Purification and characterization of dimethylsulfide monooxygenase from Hyphomicrobium sulfonivorans. J Bacteriol 193:1250-8 (2011) PMID:21216999
